Complex: High-throughput cluster 10
Organism: Saccharomyces cerevisiae S288C
Source: YHTP2008, clusters from affinity purification and mass spectrometry

Subunits:
- ADA2
- AHC2
- GCN5
- HFI1
- MPT1
- NGG1
- SGF29
- SGF73
- SPT15
- SPT20
- SPT3
- SPT7
- SPT8
- TAF145
- TAF17
- TAF19
- TAF25
- TAF40
- TAF47
- TAF6
- TAF61
- TAF67
- TAF90
- TRA1
- UBP8
- YPL047W

Related known complex: SAGA complex; TAFIIs; Core Factor (CF); TBP; TFIIIB; ADA complex; SAGA-like complex (SLIK); ADA complexes; NuA4 complex